The Human Immunodeficiency Virus Type I, HIV-1 (Retrovirdiac) Vpu Channel (Vpu-C) Family (TC 1.A.40)
============================================================

Transporter Classification Database family. Class 1: Channels/Pores; subclass 1.A: α-Type Channels.

The mechanisms and functions of viral channel proteins have been reviewed by Fischer and Hsu (2011) and Fischer et al. (2012). The Vpu-C channel protein is expressed in the subcellular membranes of infected cells but not in the membrane envelope of the virion. It plays multiple roles in the life cycle of HIV-1: it triggers virus release, probably dependent on channel formation, and it binds residues 402-420 of CD4 of the host cell. CD4 is the virion receptor for HIV-1, and Vpu promotes CD4 degradation. It is an 81 aa type I membrane protein, phosphorylated on serine residues 52 and 56. It forms a homopentameric channel, but can form multiple oligomers. Its channel activity has been reconstituted in planar lipid bilayers. It is a general ion conducting channel that prefers monovalent cations over anions. Viral channel-forming peptides/proteins have been reviewed, and Vpu has been modeled (Fischer and Hsu 2011). Phosphorylation of serine in Vpu promotes interactions with clathrin adapter proteins, AP1 (P61966) and AP2 (Q962W1.2) (Stoneham et al. 2017). Majeed et al. 2023 discovered various Vpu oligomeric forms, which sheds light on Vpu quaternary organization.

Reconstitution of both full length Vpu(1-81) and a short transmembrane (TM) domain comprising peptide Vpu(1-32) into bilayers under a constant electric field results in an asymmetric orientation of those channels. In both cases, channel activity with similar kinetics was observed (Mehnert et al. 2007). Channels can open and remain open within a broad series of conductance states even if a small or no electric potential is applied. The mean open time for Vpu peptide channels is voltage-independent. The rate of channel opening shows a biphasic voltage activation, suggesting that the gating is influenced by the interaction of the dipole moments of the TM helices with an electric field (Mehnert et al. 2007).

Synthetic proteins with 4 or 5 TMSs, all derived from the TMS of Vpu, have been constructed (Becker et al., 2004). They form discrete ion channels with conductances of 42 and 76 pS, respectively. This suggests that self assembly of monomers forms the physiological channel, most likely a pentamer. A variety of oligomers coexist in phospholipid bilayers, so that a unique supramolecular structure can not be defined. Nonetheless, oligomers of various sizes have similar intermolecular contacts and orientations (Lu et al., 2010). Interactions of Vpu with host cellular constituents have been reviewed (González 2015).

Although it is clear that Vpu can form channels, it is not certain that Vpu-mediated channel formation is the mechanism by which it exerts its physiological function. Vpu and the N-terminal 40 residue region of the mammalian background K+ channel, TASK-1, have structural and functional similarity, and these two proteins physically interact (Hsu et al., 2004). Vpu abolished the TASK-1 current, and overexpression of TASK-1 led to impairment of Vpu's ability to enhance viral particle release. Thus, it is possible that Vpu, a multifunctional protein, functions to control the current of TASK-1.

While the C-terminal domain of HIV-1 Vpu is critical for CD4 degradation, the transmembrane domain mediates ion channel activity, enhances virus release and is essential for counteracting CD317/Bst-2/Tetherin. Bolduan et al. (2011) analyzed whether the ion channel activity of Vpu is required to antagonize CD317-mediated restriction of virion release. Not the ion channel activity, but its ability to remove CD317 from the cell surface is required to augment HIV-1 release.

The role of histidine in channel-forming transmembrane (TM) helices was investigated by comparing the TM helices from virus protein ''u'' (Vpu) and the M2 proton channel. Both proteins are members of the viroporin family of small membrane proteins that exhibit ion channel activity, and have a single TMS that is capable of forming oligomers. The TMSs from both proteins have a conserved tryptophan towards the C-terminus. Alanine 18 of Vpu has been mutated to histidine in order to artificially introduce the same HXXXW motif that is central to the proton channel activity of M2. The mutated Vpu TMS resulted in an increase in helix tilt angle of 11° in lipid bilayers compared to the wild-type Vpu TMS. Wang et al. (2013) found the reverse when histidine 37 of the HXXXW motif in M2 was mutated to alanine; it decreased the helix tilt by 10° from that of wild-type M2. The tilt change was independent of both the helix length and the presence of tryptophan. Compared to wild-type M2, the H37A mutant displayed a lowered sensitivity to the proton concentration. The solvent accessibility of histidine-containing M2 was greater than without histidine. This suggests that the TMS may increase solvent exposure by changing its tilt angle in order to accommodate a polar/charged residue within the hydrophobic membrane region. The comparative results of M2, Vpu and their mutants demonstrated the significance of histidine in a transmembrane helix and the plasticity of the function and structure of ion channels stemming from changes at a single amino acid site.

A fine-grained docking protocol was used to generate a bundle-like structure of the bitopic membrane protein Vpu, a type I membrane protein with 81 amino acids. Vpu forms ion- and substrate-conducting bundles in the plasma membrane in the infected cell. The Vpu1-32 peptide that includes the TMS assembles into homo-pentameric bundles around prepositioned Na, K, Ca or Cl ions. For bundles with the lowest energy, the TMSs generate a hydrophobic pore. Bundles in which Ser-24 faces the pore have higher energy. The tilt of the helices in the lowest energy bundles is larger than bundles with serines facing the pore. Left-handed bundles are lowest in energy where the ions are located at the serines (Li et al. 2013).

The transmembrane domain of Vpu has dual functions: it counteracts the human restriction factor tetherin and forms a cation channel. These two functions are causally unrelated. Greiner et al. 2016 examined structure and function correlates of different Vpu homologs from HIV-1 and SIV and showed that ion channel activity is an evolutionary conserved property of Vpu proteins. An electrophysiological testing of Vpus from different HIV-1 groups (N and P) and SIVs from chimpanzees (SIVcpz), and greater spot-nosed monkeys (SIVgsn) showed that they all possess channel activity. Vpu is an HIV-1 accessory protein generated from the Env/Vpu-encoded bicistronic mRNA and localized in cytosolic and membrane regions of cells capable of being infected by HIV-1 and that regulate HIV-1 infection and transmission by downregulating BST-2, CD4 proteins levels, and immune evasion. Khan and Geiger 2021 reviewed critical aspects of Vpu including its zoonosis, the adaptive hurdles to cross-species transmission, and future perspectives and broad implications of Vpu in HIV-1 infection and dissemination.

The generalized transport reaction catalyzed by Vpu is:

ions (in) ions (out)